# GalR regulon

Organism: Bifidobacterium breve DSM 20213
Source: RegPrecise 3
Regulator type: Transcription factor
Size: 3 genes in 1 operons
Method: comparative genomics reconstruction; positions are relative to the first gene's start codon

Regulated operons:
- galR-galT1-galK. Sites: ATGTGCG-(3)-TTGCGCG at -122 (score 6.9); GTGTGCG-(3)-ATGTTCG at -18 (score 7.7). Genes: galR (BIFBRE_00714): Transcriptional regulator of galactose metabolism, DeoR family; galT1 (BIFBRE_00715): Galactose-1-phosphate uridylyltransferase (EC 2.7.7.10); galK (BIFBRE_00716): Galactokinase (EC 2.7.1.6).

Biological process: Galactose utilization
Regulator family: DeoR
Regulator locus tag: BIFBRE_00714
Regulog: GalR - Bifidobacteriaceae
